CK2 group
Homo sapiens, Phospho.ELM

Substrates and sites (86):
- GPI (glucose-6-phosphate isomerase): S185 SSGGPRVWYVSNIDGTHIAKT; PMID 11004567
- RRAD (RRAD, Ras related glycolysis inhibitor and calcium channel regulator): S214 KSDLVRSREVSVDEGRACAVV; PMID 9677319
- RNF7 (ring finger protein 7): T10 MADVEDGEETCALASHSGSS; PMID 12748192
- ACACA (acetyl-CoA carboxylase alpha): S29 FIIGSVSEDNSEDEISNLVKL; PMID 2900140
- SAT1 (spermidine/spermine N1-acetyltransferase 1): T10 MAKFVIRPATAADCSDILRL; S146 SINFYKRRGASDLSSEEGWRL; S149 FYKRRGASDLSSEEGWRLFKI; PMID 8954982
- L1CAM (L1 cell adhesion molecule): S1181 ETFGEYRSLESDNEEKAFGSS; PMID 8592152
- MEF2C (myocyte enhancer factor 2C): S59 NSTNKLFQYASTDMDKVLLKY; PMID 8663403
- MAX (MYC associated transcriptional regulator X): S2 MSDNDDIEVESD; S11 MSDNDDIEVESDEEQPRFQSA; PMID 8247525, 7735324
- BID (BH3 interacting domain death agonist): T59 PQWEGYDELQTDGNRSSHSRL; S64 YDELQTDGNRSSHSRLGRIEA; PMID 11583622
- JUN (Jun proto-oncogene, AP-1 transcription factor subunit): T231 RLQALKEEPQTVPEMPGETPP; S243 PEMPGETPPLSPIDMESQERI; S249 TPPLSPIDMESQERIKAERKR; PMID 1516134, 11075956
- PGR (progesterone receptor): S81 DEKTQDQQSLSDVEGAYSRAE; PMID 7983041
- CDC34 (cell division cycle 34, ubiquitin conjugating enzyme): S203 KTKAPAPDEGSDLFYDDYYED; S222 EDGEVEEEADSCFGDDEDDSG; S231 DSCFGDDEDDSGTEES; T233 CFGDDEDDSGTEES; S236 DDEDDSGTEES; PMID 11546811, 12037680
- IGFBP3 (insulin like growth factor binding protein 3): S138 LPAPPAPGNASESEEDRSAGS; S140 APPAPGNASESEEDRSAGSVE; PMID 10650937
- SP1 (Sp1 transcription factor): T579 GAGGDGIHDDTAGGEEGENSP; PMID 9153193
- HNRNPC (heterogeneous nuclear ribonucleoprotein C): S260 KMESEGGADDSAEEGDLLDDD; PMID 12564933
- UBA1 (ubiquitin like modifier activating enzyme 1): S13 SSPLSKKRRVSGPDPKPGSNC; PMID 8663123
- NCF1 (neutrophil cytosolic factor 1): S208 MKAKRGWIPASFLEPLDSPDE; S283 GYFPSMYLQKSGQDVSQAQRQ; S348 QARPGPQSPGSPLEEERQTQR; PMID 11485312
- TOP2A (DNA topoisomerase II alpha): T1343 DEDFSDFDEKTDDEDFVPSDA; S1377 KELKPQKSVVSDLEADDVKGS; S1525 AKKPIKYLEESDEDDLF; PMID 9804834, 7961967
- POLR2F (RNA polymerase II, I and III subunit F): S2 MSDNEDNFDGDD; PMID 11486042
- AQP4 (aquaporin 4): S276 FSKAAQQTKGSYMEVEDNRSQ; S285 GSYMEVEDNRSQVETDDLILK; S316 RGEEKKGKDQSGEVLSSV; PMID 11742978
- LIG1 (DNA ligase 1): S66 PGRKAARVLGSEGEEEDEALS; PMID 10523317
- HOXB7 (homeobox B7): S133 NFRIYPWMRSSGTDRKRGRQT; T204 KENKTAGPGTTGQDRAEAEEE; PMID 11290787
- CSNK2B (casein kinase 2 beta): S2 MSSSEEVSWISW; S3 MSSSEEVSWISWF; PMID 1939094
- FAF1 (Fas associated factor 1): S289 EEQITDVHMVSDSDGDDFEDA; S291 QITDVHMVSDSDGDDFEDATE; PMID 11378439, 12832043
- ATF1 (activating transcription factor 1): S36 SHIAQQVSSLSESEESQDSSD; PMID 9685505
- RELA (RELA proto-oncogene, NF-kB subunit): S529 GAPGLPNGLLSGDEDFSSIAD; PMID 10938077
- MAZ (MYC associated zinc finger protein): S469 LSGAEGVPVSSQPLPSQPW; PMID 10448092
- RGS19 (regulator of G protein signaling 19): S24 PEEADRPPSMSSHDTASPAAP; S151 LIYEDYVSILSPKEVSLDSRV; PMID 10760275, 10993892
- P62158: T80 LTMMARKMKDTDSEEEIREAF; S102 VFDKDGNGYISAAELRHVMTN; PMID 1956339
- IRS1 (insulin receptor substrate 1): S24 RKVGYLRKPKSMHKRFFVLRA; PMID 8349691
- GTF2A1L (general transcription factor IIA subunit 1 like): S356 IIQVDGSGDTSSNEEIGSTRD; S357 IQVDGSGDTSSNEEIGSTRDA; S418 VNIVEEDPLNSGDDVSEQDVP; S423 EDPLNSGDDVSEQDVPDLFDT; PMID 12107178
- DDIT3 (DNA damage inducible transcript 3): S14 ESLPFSFGTLSSWELEAWYED; S15 SLPFSFGTLSSWELEAWYEDL; S30 AWYEDLQEVLSSDENGGTYVS; S31 WYEDLQEVLSSDENGGTYVSP; PMID 12876286
- PPP1R2 (protein phosphatase 1 regulatory inhibitor subunit 2): S87 SMMGDDEDACSDTEATEAMAP; S121 EPKYRIQEQESSGEEDSDLSP; S122 PKYRIQEQESSGEEDSDLSPE; PMID 8288648
- KLF1 (KLF transcription factor 1): T23 TLTALGPFPDTQDDFLKWWRS; PMID 9722526
- MYB (MYB proto-oncogene, transcription factor): S11 MARRPRHSIYSSDEDDEDFEM; S12 ARRPRHSIYSSDEDDEDFEMC; PMID 11313925, 7735324
- PTMA (prothymosin alpha): T8 MSDAAVDTSSEITTKDLK; T13 DAAVDTSSEITTKDLKEKKEV; T14 AAVDTSSEITTKDLKEKKEVV; PMID 1426245, 9099694
- HDAC1 (histone deacetylase 1): S421 DKRIACEEEFSDSEEEGEGGR; S423 RIACEEEFSDSEEEGEGGRKN; PMID 11602581
- CTNNB1 (catenin beta 1): T102 QRVRAAMFPETLDEGMQIPST; T112 TLDEGMQIPSTQFDAAHPTNV; T393 WTLRNLSDAATKQEGMEGLLG; PMID 12432063, 12700239
- CAV1 (caveolin 1): S88 THSFDGIWKASFTTFTVTKYW; PMID 8058322
- CDC25B (cell division cycle 25B): S186 RKSEAGSGAASSSGEDKENDG; S187 KSEAGSGAASSSGEDKENDGF; PMID 12527891
- GTF2A1 (general transcription factor IIA subunit 1): S280 VLQVDGTGDTSSEEDEDEEED; S281 LQVDGTGDTSSEEDEDEEEDY; S316 DGQVEEEPLNSEDDVSDEEGQ; S321 EEPLNSEDDVSDEEGQELFDT; PMID 11278496
- SSB (small RNA binding exonuclease protection factor La): S366 QFQGKKTKFASDDEHDEHDEN; PMID 15485924, 9054510
- PACS1 (phosphofurin acidic cluster sorting protein 1): S278 SDRSPDIDNYSEEEEESFSSE; PMID 14633983
- PSMA3 (proteasome 20S subunit alpha 3): S243 REEAEKYAKESLKEEDESDDD; S250 AKESLKEEDESDDDNM; PMID 8619999
- PTPRC (protein tyrosine phosphatase receptor type C): S999 LEMSKESEHDSDESSDDDSDS; S1002 SKESEHDSDESSDDDSDSEEP; S1003 KESEHDSDESSDDDSDSEEPS; PMID 10066810
- HSF1 (heat shock transcription factor 1): T142 IRQDSVTKLLTDVQLMKGKQE; PMID 12659875
- CTDP1 (CTD phosphatase 1): S575 GVTAGESLDQSMEEEEEEDTD; S740 DDHTKAQRENSPAAFPDREGV; PMID 12591939
- KIF1C (kinesin family member 1C): S1092 TTPPRMRRQRSAPDLKESGAA; PMID 10559254
- F5 (coagulation factor V): S692 VKCIPDDDEDSYEIFEPPEST; PMID 9525959
- CCNH (cyclin H): T315 KKSKHEEEEWTDDDLVESL; PMID 12140753
- VDR (vitamin D receptor): S208 DSSSFSNLDLSEEDSDDPSVT; PMID 8622969, 8384219
- APEX1 (apurinic/apyrimidinic endodeoxyribonuclease 1): S290 WRLDYFLLSHSLLPALCDSKI; PMID 10023679
- OCLN (occludin): T404 EQDHYETDYTTGGESCDELEE; S408 YETDYTTGGESCDELEEDWIR; PMID 12804768
- HMGA1 (high mobility group AT-hook 1): S99 KLEKEEEEGISQESSEEEQ; S102 KEEEEGISQESSEEEQ; S103 EEEEGISQESSEEEQ; PMID 2806554
- EGR1 (early growth response 1): S378 FQCRICMRNFSRSDHLTTHIR; PMID 8662759
- VTN (vitronectin): T69 KPQVTRGDVFTMPEDEYTVYD; T76 DVFTMPEDEYTVYDDGEEKNN; PMID 9733784
- CANX (calnexin): S554 GEEKLEEKQKSDAEEDGGTVS; S564 SDAEEDGGTVSQEEEDRKPKA; PMID 9642293
- C1R (complement C1r): S206 ELYTEASGYISSLEYPRSYPP; PMID 8635594
- ARRB2 (arrestin beta 2): T382 NLIEFDTNYATDDDIVFEDFA; PMID 11877451
- MYF5 (myogenic factor 5): S49 FGAHKAELQGSDEDEHVRAPT; S133 ILRNAIRYIESLQELLREQVE; PMID 9461343
- ANP32A (acidic nuclear phosphoprotein 32 family member A): S158 YDRDDKEAPDSDAEGYVEGLD; S204 EEEEGEEEDVSGEEEEDEEGY; PMID 15287743
- CDK1 (cyclin dependent kinase 1): S39 VVAMKKIRLESEEEGVPSTAI; PMID 1400350
- VPS72 (vacuolar protein sorting 72 homolog): S41 QTTYGGFTEESGDDEYQGDQS; S51 SGDDEYQGDQSDTEDEVDSDF; S59 DQSDTEDEVDSDFDIDEGDEP; S71 FDIDEGDEPSSDGEAEEPRRK; PMID 7702631
- SUB1 (SUB1 regulator of transcription): S11 MPKSKELVSSSSSGSDSDSEV; S13 KSKELVSSSSSGSDSDSEVDK; S15 KELVSSSSSGSDSDSEVDKKL; S17 LVSSSSSGSDSDSEVDKKLKR; S19 SSSSSGSDSDSEVDKKLKRKK; PMID 7809103
- IFI16 (interferon gamma inducible protein 16): S132 ATPGAQKRKKSTKEKAGPKGS; PMID 11115400
- PIN4 (peptidylprolyl cis/trans isomerase, NIMA-interacting 4): S19 SGKAGKGGAASGSDSADKKAQ; PMID 12860119
- STX1A (syntaxin 1A): S14 RTQELRTAKDSDDDDDVAVTV; PMID 9930733
- HDAC2 (histone deacetylase 2): S394 AIPEDAVHEDSGDEDGEDPDK; S422 DKRIACDEEFSDSEDEGEGGR; S424 RIACDEEFSDSEDEGEGGRRN; PMID 12082111
- NFKBIA (NFKB inhibitor alpha): S32 KERLLDDRHDSGLDSMKDEEY; S36 LDDRHDSGLDSMKDEEYEQMV; S283 TLENLQMLPESEDEESYDTES; T291 PESEDEESYDTESEFTEFTED; PMID 10398585, 8622692
- XK (X-linked Kx blood group antigen, Kell and VPS13A binding protein): S383 FHPCKKLFSSSVSEGFQRWLR; PMID 9647734
- CD5 (CD5 molecule): S482 LHRSSMQPDNSSDSDYDLHGA; S483 HRSSMQPDNSSDSDYDLHGAQ; S485 SSMQPDNSSDSDYDLHGAQRL; PMID 9834084
- HSP90AB1 (heat shock protein 90 alpha family class B member 1): S226 YLEKEREKEISDDEAEEEKGE; S255 EEKPKIEDVGSDEEDDSGKDK; PMID 2492519
- MYCN (MYCN proto-oncogene, bHLH transcription factor): S261 ALSTSGEDTLSDSDDEDDEEE; S263 STSGEDTLSDSDDEDDEEEDE; PMID 1425701
- PPP1R8 (protein phosphatase 1 regulatory subunit 8): T161 KGLLGLPEEETELDNLTEFNT; S204 RKRKNSRVTFSEDDEIINPED; PMID 9407077
- PSEN2 (presenilin 2): S7 MLTFMASDSEEEVCDER; S9 MLTFMASDSEEEVCDERTS; S19 SEEEVCDERTSLMSAESPTPR; S335 EDSYDSFGEPSYPEVFEPPLT; PMID 8972483, 9558331
- PTEN (phosphatase and tensin homolog): S385 DHYRYSDTTDSDPENEPFDED; PMID 12297295, 16107342
- CDC37 (cell division cycle 37, HSP90 cochaperone): S13 DYSVWDHIEVSDDEDETHPNI; PMID 12930845, 15082798
- SPIB (Spi-B transcription factor): S37 DSCKHSSYPDSEGAPDSLWDW; S129 AYAPYPSPVLSEEEDLPLDSP; S144 LPLDSPALEVSDSESDEALVA; S146 LDSPALEVSDSESDEALVAGP; PMID 10618498
- MS4A1 (membrane spanning 4-domains A1): S231 SRPKSNIVLLSAEEKKEQTIE; T250 IEIKEEVVGLTETSSQPKNEE; S289 FPEPPQDQESSPIENDSSP; PMID 7678037
- CDH1 (cadherin 1): S851 EAASLSSLNSSESDKDQDYDY; PMID 10671552
- TNF (tumor necrosis factor): S2 MSTESMIRDVEL; PMID 8597870
- SLC18A2 (solute carrier family 18 member A2): S511 QSYPIGEDEESESD; S513 YPIGEDEESESD; PMID 9045708
- TCF7L2 (transcription factor 7 like 2): S58 LVNESETNQNSSSDSEAERRP; S59 VNESETNQNSSSDSEAERRPP; S60 NESETNQNSSSDSEAERRPPP; PMID 11711551
- HSP90AA1 (heat shock protein 90 alpha family class A member 1): S231 FVEKERDKEVSDDEAEEKEDK; S263 EDKPEIEDVGSDEEEEKKDGD; PMID 2492519
- VAMP4 (vesicle associated membrane protein 4): S30 SERRNLLEDDSDEEEDFFLRG; PMID 14608369
- ENSP00000347528: S743 HGHMPLQPNASLNEEEGTQGH; PMID 12450396
